# BSG
Type: protein
Organism: Homo sapiens
Identifier: P35613
Protein name: Basigin

Curated causal relations that act on it:
1. FBXO22 (F-box only protein 22) destabilizes BSG by binding.
  Evidence (PMID 28117675; Homo sapiens, HEK-293 cell): FBXO22 mediates poly-ubiquitination and degradation of CD147. Classically, F-box protein together with Skp1 and Cullin 1 constitute Skp-Cullin-F box ubiquitin E3 ligase (SCFs)
2. NEK6 (Serine/threonine-protein kinase Nek6) down-regulates the activity of BSG by phosphorylation at Ser368 (GSAPLKSsGQHQNDK).
  Evidence (PMID 31016558; Homo sapiens; done): These results indicate that NEK6 directly interacts with CD147 and phosphorylates the protein at serine-252 in Huh-7 cells.
3. Cullin 1-RBX1-Skp1 (complex: RBX1, SKP1, CUL1) destabilizes BSG by polyubiquitination.
  Evidence (PMID 28117675; Homo sapiens, HEK-293 cell): FBXO22 mediates poly-ubiquitination and degradation of CD147. Classically, F-box protein together with Skp1 and Cullin 1 constitute Skp-Cullin-F box ubiquitin E3 ligase (SCFs)
4. Cullin 1-RBX1-Skp1 (complex: RBX1, SKP1, CUL1) destabilizes BSG by ubiquitination.
  Evidence (PMID 28117675; Homo sapiens, HEK-293 cell, SMMC-7721 cell, A549-CR cell): F-Box Protein FBXO22 Mediates Polyubiquitination and Degradation of CD147 to Reverse Cisplatin Resistance of Tumor Cells
5. FBXO22 (F-box only protein 22) destabilizes BSG by ubiquitination.
  Evidence (PMID 28117675; Homo sapiens, HEK-293 cell, SMMC-7721 cell, A549-CR cell): F-Box Protein FBXO22 Mediates Polyubiquitination and Degradation of CD147 to Reverse Cisplatin Resistance of Tumor Cells